Polypeptide chain elongation in Wolbachia pipientis wMel

Class: Protein biosynthesis

Member: Elongation factor P, gene efp (WD_1281), UniProt Q73FP5
  Location: Cytoplasm
  Function: Involved in peptide bond synthesis. Stimulates efficient translation and peptide-bond synthesis on native or reconstituted 70S ribosomes in vitro. Probably functions indirectly by altering the affinity of the ribosome for aminoacyl-tRNA, thus increasing their reactivity as acceptors for peptidyl transferase.
  Evidence for the pathway: by sequence model
